Organism: Mus musculus
Source: PhosphoSitePlus regulatory sites

Modified sites with a known effect (15):
- S5 phosphorylation: ___MSTRsVSSSSYR | function: molecular association, regulation | process: endocytosis, induced | protein binding: JAG1 (induced) | note: transendocytosis | PMID 28533359
- S7 phosphorylation: _MSTRSVsSSSYRRM | domain Filament_head | function: molecular association, regulation | process: endocytosis, induced; cytoskeletal reorganization | protein binding: JAG1 (induced) | note: transendocytosis | PMID 12458200; 28533359
- S8 phosphorylation: MSTRSVSsSSYRRMF | domain Filament_head | function: molecular association, regulation | process: endocytosis, induced | protein binding: JAG1 (induced) | note: transendocytosis | PMID 28533359
- S9 phosphorylation: STRSVSSsSYRRMFG | domain Filament_head | function: molecular association, regulation | process: endocytosis, induced | protein binding: JAG1 (induced) | note: transendocytosis | PMID 28533359
- S10 phosphorylation: TRSVSSSsYRRMFGG | domain Filament_head | function: molecular association, regulation | process: endocytosis, induced | protein binding: JAG1 (induced) | note: transendocytosis | PMID 28533359
- S25 phosphorylation: SGTSSRPsSNRSYVT | domain Filament_head | process: cytoskeletal reorganization | PMID 12458200
- S39 phosphorylation: TTSTRTYsLGSALRP | domain Filament_head | function: intracellular localization | process: cell motility, altered; cytoskeletal reorganization | PMID 12458200; 21346197; 35656400
- S47 phosphorylation: LGSALRPsTSRSLYS | domain Filament_head | process: cytoskeletal reorganization | PMID 12458200
- S56 phosphorylation: SRSLYSSsPGGAYVT | domain Filament_head | function: molecular association, regulation | process: carcinogenesis, induced; cell motility, induced | protein binding: Vimentin (disrupted); PLK1 (induced) | PMID 16260496; 32193336
- S66 phosphorylation: GAYVTRSsAVRLRSS | domain Filament_head | process: cytoskeletal reorganization | PMID 12458200
- S72 phosphorylation: SSAVRLRsSVPGVRL | domain Filament_head | process: cytoskeletal reorganization | PMID 12458200
- S73 phosphorylation: SAVRLRSsVPGVRLL | domain Filament_head | function: intracellular localization | process: cytoskeletal reorganization | PMID 12458200; 35656400
- S87 phosphorylation: LQDSVDFsLADAINT | domain Filament_head | process: cytoskeletal reorganization | PMID 12458200
- Y117 phosphorylation: LNDRFANyIDKVRFL | domain Filament | process: cytoskeletal reorganization | PMID 30696956
- S459 phosphorylation: GQVINETsQHHDDLE | process: cytoskeletal reorganization; endocytosis, inhibited | note: required for the inhibition of endocytotic vesicle fusion in mitosis, integrin trafficing toward the clevage furrow | PMID 24196446

Protein: Vim (vimentin)
Protein type: Cytoskeletal; Motility/polarity/chemotaxis
UniProt: P20152
